Pathway: Purine metabolism
Organism: Synechococcus sp. (strain CC9605)

Class: Purine metabolism

Member: Guanylate kinase, gene gmk (Syncc9605_0632), UniProt Q3ALX6, EC 2.7.4.8
  GMP + ATP = GDP + ADP [RHEA:20780]
  dZMP + ATP = dZDP + ADP [RHEA:67640]
  Location: Cytoplasm
  Evidence for the pathway: by similarity
Member: Nucleoside diphosphate kinase, gene ndk (Syncc9605_2512), UniProt Q3AGP0, EC 2.7.4.6
  dZDP + ATP = dZTP + ADP [RHEA:67644]
  a 2'-deoxyribonucleoside 5'-diphosphate + ATP = a 2'-deoxyribonucleoside 5'-triphosphate + ADP [RHEA:44640]
  a ribonucleoside 5'-diphosphate + ATP = a ribonucleoside 5'-triphosphate + ADP [RHEA:18113]
  Cofactors: Mg(2+)
  Location: Cytoplasm
  Function: Major role in the synthesis of nucleoside triphosphates other than ATP. The ATP gamma phosphate is transferred to the NDP beta phosphate via a ping-pong mechanism, using a phosphorylated active-site intermediate.
  Function: (Microbial infection) Catalyzes the phosphorylation of dZDP to dZTP, when the bacterium is infected by a phage that produces the substrate for the synthesis of dZTP (2- amino-2'-deoxyadenosine 5'-triphosphate), which is then used by the phage as a DNA polymerase substrate.
  Evidence for the pathway: by similarity
